(2R,5S)-2,5-Diaminohexanoate
KEGG compound C05161

[Properties]
Formula: C6H14N2O2
Exact mass: 146.1055
Mol weight: 146.19

[Reactions]
D-Lysine <=> (2R,5S)-2,5-Diaminohexanoate (R02852, EC 5.4.3.3)
(2R,5S)-2,5-Diaminohexanoate + H2O + NAD+ <=> 2-Amino-5-oxohexanoate + Ammonia + NADH + H+ (R04687, EC 1.4.1.12)
(2R,5S)-2,5-Diaminohexanoate + H2O + NADP+ <=> 2-Amino-5-oxohexanoate + Ammonia + NADPH + H+ (R04688, EC 1.4.1.12)

[Pathways]
Lysine degradation (map00310)
D-Amino acid metabolism (map00470)
Metabolic pathways (map01100)

[Cross-references]
PubChem: 7577
NIKKAJI: J2.364.555F
